Heterotrimeric GPCR signaling pathway (through_G alpha s_ACs_PKA_BRaf_and_ERKcascade)(canonical) ( GPCR signaling (G alpha s, PKA and ERK) ) (part 5 of 13)
Source: INOH, through Pathway Commons. Organism: Homo sapiens.
The pairs below are inferred automatically from reactions and complexes. Any citations are for those, not for the pair itself. Where INOH names a whole class, such as kinases, every member is listed, tested or not.

Network:
Found in complexes with one another: DRD3, GDF9 [PMID 14734786].
Found in complexes with one another: DRD3, GDNF [PMID 14734786].
Found in complexes with one another: DRD3, GH1 [PMID 14734786].
Found in complexes with one another: DRD3, GHRH [PMID 14734786].
Found in complexes with one another: DRD3, GIP [PMID 14734786].
Found in complexes with one another: DRD3, GNRH1 [PMID 14734786].
Found in complexes with one another: DRD3, GRP [PMID 14734786].
Found in complexes with one another: DRD3, HBEGF [PMID 14734786].
Found in complexes with one another: DRD3, HGF [PMID 14734786].
Found in complexes with one another: DRD3, IFNA1 [PMID 14734786].
Found in complexes with one another: DRD3, IFNA10 [PMID 14734786].
Found in complexes with one another: DRD3, IFNA13 [PMID 14734786].
Found in complexes with one another: DRD3, IFNA14 [PMID 14734786].
Found in complexes with one another: DRD3, IFNA16 [PMID 14734786].
Found in complexes with one another: DRD3, IFNA17 [PMID 14734786].
Found in complexes with one another: DRD3, IFNA2 [PMID 14734786].
Found in complexes with one another: DRD3, IFNA21 [PMID 14734786].
Found in complexes with one another: DRD3, IFNA4 [PMID 14734786].
Found in complexes with one another: DRD3, IFNA5 [PMID 14734786].
Found in complexes with one another: DRD3, IFNA6 [PMID 14734786].
Found in complexes with one another: DRD3, IFNA7 [PMID 14734786].
Found in complexes with one another: DRD3, IFNA8 [PMID 14734786].
Found in complexes with one another: DRD3, IFNB1 [PMID 14734786].
Found in complexes with one another: DRD3, IFNG [PMID 14734786].
Found in complexes with one another: DRD3, IFNW1 [PMID 14734786].
Found in complexes with one another: DRD3, IGF1 [PMID 14734786].
Found in complexes with one another: DRD3, IGF2 [PMID 14734786].
Found in complexes with one another: DRD3, IHH [PMID 14734786].
Found in complexes with one another: DRD3, IL10 [PMID 14734786].
Found in complexes with one another: DRD3, IL11 [PMID 14734786].
Found in complexes with one another: DRD3, IL12A [PMID 14734786].
Found in complexes with one another: DRD3, IL12B [PMID 14734786].
Found in complexes with one another: DRD3, IL13 [PMID 14734786].
Found in complexes with one another: DRD3, IL15 [PMID 14734786].
Found in complexes with one another: DRD3, IL16 [PMID 14734786].
Found in complexes with one another: DRD3, IL17A [PMID 14734786].
Found in complexes with one another: DRD3, IL18 [PMID 14734786].
Found in complexes with one another: DRD3, IL1A [PMID 14734786].
Found in complexes with one another: DRD3, IL1B [PMID 14734786].
Found in complexes with one another: DRD3, IL3 [PMID 14734786].
Found in complexes with one another: DRD3, IL4 [PMID 14734786].
Found in complexes with one another: DRD3, IL5 [PMID 14734786].
Found in complexes with one another: DRD3, IL6 [PMID 14734786].
Found in complexes with one another: DRD3, IL7 [PMID 14734786].
Found in complexes with one another: DRD3, IL9 [PMID 14734786].
Found in complexes with one another: DRD3, INHA [PMID 14734786].
Found in complexes with one another: DRD3, INHBA [PMID 14734786].
Found in complexes with one another: DRD3, INHBB [PMID 14734786].
Found in complexes with one another: DRD3, INHBC [PMID 14734786].
Found in complexes with one another: DRD3, INHBE [PMID 14734786].
Found in complexes with one another: DRD3, INS [PMID 14734786].
Found in complexes with one another: DRD3, JAG1 [PMID 14734786].
Found in complexes with one another: DRD3, JAG2 [PMID 14734786].
Found in complexes with one another: DRD3, KITLG [PMID 14734786].
Found in complexes with one another: DRD3, KNG1 [PMID 14734786].
Found in complexes with one another: DRD3, LEP [PMID 14734786].
Found in complexes with one another: DRD3, LHB [PMID 14734786].
Found in complexes with one another: DRD3, LIF [PMID 14734786].
Found in complexes with one another: DRD3, LTA [PMID 14734786].
Found in complexes with one another: DRD3, MLN [PMID 14734786].
Found in complexes with one another: DRD3, MSTN [PMID 14734786].
Found in complexes with one another: DRD3, NDP [PMID 14734786].
Found in complexes with one another: DRD3, NGF [PMID 14734786].
Found in complexes with one another: DRD3, NODAL [PMID 14734786].
Found in complexes with one another: DRD3, NPPA [PMID 14734786].
Found in complexes with one another: DRD3, NPY [PMID 14734786].
Found in complexes with one another: DRD3, NRG1 [PMID 14734786].
Found in complexes with one another: DRD3, NRG2 [PMID 14734786].
Found in complexes with one another: DRD3, NRG3 [PMID 14734786].
Found in complexes with one another: DRD3, NRG4 [PMID 14734786].
Found in complexes with one another: DRD3, NTF3 [PMID 14734786].
Found in complexes with one another: DRD3, NTF4 [PMID 14734786].
Found in complexes with one another: DRD3, OXT [PMID 14734786].
Found in complexes with one another: DRD3, PDGFA [PMID 14734786].
Found in complexes with one another: DRD3, PDGFB [PMID 14734786].
Found in complexes with one another: DRD3, POMC [PMID 14734786].
Found in complexes with one another: DRD3, PPY [PMID 14734786].
Found in complexes with one another: DRD3, PRL [PMID 14734786].
Found in complexes with one another: DRD3, PRLH [PMID 14734786].
Found in complexes with one another: DRD3, PYY [PMID 14734786].
Found in complexes with one another: DRD3, SCT [PMID 14734786].
Found in complexes with one another: DRD3, SHH [PMID 14734786].
Found in complexes with one another: DRD3, SST [PMID 14734786].
Found in complexes with one another: DRD3, TAC1 [PMID 14734786].
Found in complexes with one another: DRD3, TAC3 [PMID 14734786].
Found in complexes with one another: DRD3, TGFA [PMID 14734786].
Found in complexes with one another: DRD3, TGFB1 [PMID 14734786].
Found in complexes with one another: DRD3, TGFB2 [PMID 14734786].
Found in complexes with one another: DRD3, TGFB3 [PMID 14734786].
Found in complexes with one another: DRD3, THPO [PMID 14734786].
Found in complexes with one another: DRD3, TNF [PMID 14734786].
Found in complexes with one another: DRD3, TNFSF10 [PMID 14734786].
Found in complexes with one another: DRD3, TRH [PMID 14734786].
Found in complexes with one another: DRD3, TSHB [PMID 14734786].
Found in complexes with one another: DRD3, TXLNA [PMID 14734786].
Found in complexes with one another: DRD3, VEGFA [PMID 14734786].
Found in complexes with one another: DRD3, VEGFB [PMID 14734786].
Found in complexes with one another: DRD3, VEGFC [PMID 14734786].
Found in complexes with one another: DRD3, VEGFD [PMID 14734786].
Found in complexes with one another: DRD3, VIP [PMID 14734786].
Found in complexes with one another: DRD3, WNT1 [PMID 14734786].
Found in complexes with one another: DRD3, WNT10A [PMID 14734786].
Found in complexes with one another: DRD3, WNT10B [PMID 14734786].
Found in complexes with one another: DRD3, WNT11 [PMID 14734786].
Found in complexes with one another: DRD3, WNT16 [PMID 14734786].
Found in complexes with one another: DRD3, WNT2 [PMID 14734786].
Found in complexes with one another: DRD3, WNT2B [PMID 14734786].
Found in complexes with one another: DRD3, WNT3 [PMID 14734786].
Found in complexes with one another: DRD3, WNT3A [PMID 14734786].
Found in complexes with one another: DRD3, WNT4 [PMID 14734786].
Found in complexes with one another: DRD3, WNT5A [PMID 14734786].
Found in complexes with one another: DRD3, WNT5B [PMID 14734786].
Found in complexes with one another: DRD3, WNT6 [PMID 14734786].
Found in complexes with one another: DRD3, WNT7A [PMID 14734786].
Found in complexes with one another: DRD3, WNT7B [PMID 14734786].
Found in complexes with one another: DRD3, WNT8A [PMID 14734786].
Found in complexes with one another: DRD3, WNT8B [PMID 14734786].
Found in complexes with one another: DRD3, WNT9A [PMID 14734786].
Found in complexes with one another: DRD3, WNT9B [PMID 14734786].
Found in complexes with one another: DRD4, GNAS, GNB3, GNGT2 [PMID 14734786].
Found in complexes with one another: DRD4, GNB5 [PMID 14734786].
Found in complexes with one another: AGT, DRD4 [PMID 14734786].
Found in complexes with one another: AREG, DRD4 [PMID 14734786].
Found in complexes with one another: AVP, DRD4 [PMID 14734786].
Found in complexes with one another: BDNF, DRD4 [PMID 14734786].
Found in complexes with one another: BMP10, DRD4 [PMID 14734786].
Found in complexes with one another: BMP15, DRD4 [PMID 14734786].
Found in complexes with one another: BMP2, DRD4 [PMID 14734786].
Found in complexes with one another: BMP3, DRD4 [PMID 14734786].
Found in complexes with one another: BMP4, DRD4 [PMID 14734786].
Found in complexes with one another: BMP5, DRD4 [PMID 14734786].
Found in complexes with one another: BMP6, DRD4 [PMID 14734786].
Found in complexes with one another: BMP7, DRD4 [PMID 14734786].
Found in complexes with one another: BMP8B, DRD4 [PMID 14734786].
Found in complexes with one another: BTC, DRD4 [PMID 14734786].
Found in complexes with one another: CALCA, DRD4 [PMID 14734786].
Found in complexes with one another: CALCB, DRD4 [PMID 14734786].
Found in complexes with one another: CCK, DRD4 [PMID 14734786].
Found in complexes with one another: CD40LG, DRD4 [PMID 14734786].
Found in complexes with one another: CD80, DRD4 [PMID 14734786].
Found in complexes with one another: CD86, DRD4 [PMID 14734786].
Found in complexes with one another: CGA, DRD4 [PMID 14734786].
Found in complexes with one another: CRH, DRD4 [PMID 14734786].
Found in complexes with one another: CSF2, DRD4 [PMID 14734786].
Found in complexes with one another: CSF3, DRD4 [PMID 14734786].
Found in complexes with one another: CXCL8, DRD4 [PMID 14734786].
Found in complexes with one another: DBI, DRD4 [PMID 14734786].
Found in complexes with one another: DHH, DRD4 [PMID 14734786].
Found in complexes with one another: DLL1, DRD4 [PMID 14734786].
Found in complexes with one another: DLL3, DRD4 [PMID 14734786].
Found in complexes with one another: DLL4, DRD4 [PMID 14734786].
Found in complexes with one another: DRD4, EDN1 [PMID 14734786].
Found in complexes with one another: DRD4, EDN2 [PMID 14734786].
Found in complexes with one another: DRD4, EDN3 [PMID 14734786].
Found in complexes with one another: DRD4, EGF [PMID 14734786].
Found in complexes with one another: DRD4, EPO [PMID 14734786].
Found in complexes with one another: DRD4, EREG [PMID 14734786].
Found in complexes with one another: DRD4, FASLG [PMID 14734786].
Found in complexes with one another: DRD4, FGF1 [PMID 14734786].
Found in complexes with one another: DRD4, FGF10 [PMID 14734786].
Found in complexes with one another: DRD4, FGF11 [PMID 14734786].
Found in complexes with one another: DRD4, FGF13 [PMID 14734786].
Found in complexes with one another: DRD4, FGF14 [PMID 14734786].
Found in complexes with one another: DRD4, FGF16 [PMID 14734786].
Found in complexes with one another: DRD4, FGF17 [PMID 14734786].
Found in complexes with one another: DRD4, FGF18 [PMID 14734786].
Found in complexes with one another: DRD4, FGF19 [PMID 14734786].
Found in complexes with one another: DRD4, FGF2 [PMID 14734786].
Found in complexes with one another: DRD4, FGF20 [PMID 14734786].
Found in complexes with one another: DRD4, FGF21 [PMID 14734786].
Found in complexes with one another: DRD4, FGF22 [PMID 14734786].
Found in complexes with one another: DRD4, FGF23 [PMID 14734786].
Found in complexes with one another: DRD4, FGF3 [PMID 14734786].
Found in complexes with one another: DRD4, FGF4 [PMID 14734786].
Found in complexes with one another: DRD4, FGF5 [PMID 14734786].
Found in complexes with one another: DRD4, FGF6 [PMID 14734786].
Found in complexes with one another: DRD4, FGF7 [PMID 14734786].
Found in complexes with one another: DRD4, FGF8 [PMID 14734786].
Found in complexes with one another: DRD4, FGF9 [PMID 14734786].
Found in complexes with one another: DRD4, FSHB [PMID 14734786].
Found in complexes with one another: DRD4, GAL [PMID 14734786].
Found in complexes with one another: DRD4, GAST [PMID 14734786].
Found in complexes with one another: DRD4, GCG [PMID 14734786].
Found in complexes with one another: DRD4, GDF10 [PMID 14734786].
Found in complexes with one another: DRD4, GDF11 [PMID 14734786].
Found in complexes with one another: DRD4, GDF2 [PMID 14734786].
Found in complexes with one another: DRD4, GDF3 [PMID 14734786].
Found in complexes with one another: DRD4, GDF5 [PMID 14734786].
Found in complexes with one another: DRD4, GDF6 [PMID 14734786].
Found in complexes with one another: DRD4, GDF7 [PMID 14734786].
Found in complexes with one another: DRD4, GDF9 [PMID 14734786].
Found in complexes with one another: DRD4, GDNF [PMID 14734786].
Found in complexes with one another: DRD4, GH1 [PMID 14734786].
Found in complexes with one another: DRD4, GHRH [PMID 14734786].
Found in complexes with one another: DRD4, GIP [PMID 14734786].
Found in complexes with one another: DRD4, GNRH1 [PMID 14734786].
Found in complexes with one another: DRD4, GRP [PMID 14734786].
Found in complexes with one another: DRD4, HBEGF [PMID 14734786].
Found in complexes with one another: DRD4, HGF [PMID 14734786].
Found in complexes with one another: DRD4, IFNA1 [PMID 14734786].
Found in complexes with one another: DRD4, IFNA10 [PMID 14734786].
Found in complexes with one another: DRD4, IFNA13 [PMID 14734786].
Found in complexes with one another: DRD4, IFNA14 [PMID 14734786].
Found in complexes with one another: DRD4, IFNA16 [PMID 14734786].
Found in complexes with one another: DRD4, IFNA17 [PMID 14734786].
Found in complexes with one another: DRD4, IFNA2 [PMID 14734786].
Found in complexes with one another: DRD4, IFNA21 [PMID 14734786].
Found in complexes with one another: DRD4, IFNA4 [PMID 14734786].
Found in complexes with one another: DRD4, IFNA5 [PMID 14734786].
Found in complexes with one another: DRD4, IFNA6 [PMID 14734786].
Found in complexes with one another: DRD4, IFNA7 [PMID 14734786].
Found in complexes with one another: DRD4, IFNA8 [PMID 14734786].
Found in complexes with one another: DRD4, IFNB1 [PMID 14734786].
Found in complexes with one another: DRD4, IFNG [PMID 14734786].
Found in complexes with one another: DRD4, IFNW1 [PMID 14734786].
Found in complexes with one another: DRD4, IGF1 [PMID 14734786].
Found in complexes with one another: DRD4, IGF2 [PMID 14734786].
Found in complexes with one another: DRD4, IHH [PMID 14734786].
Found in complexes with one another: DRD4, IL10 [PMID 14734786].
Found in complexes with one another: DRD4, IL11 [PMID 14734786].
Found in complexes with one another: DRD4, IL12A [PMID 14734786].
Found in complexes with one another: DRD4, IL12B [PMID 14734786].
Found in complexes with one another: DRD4, IL13 [PMID 14734786].
Found in complexes with one another: DRD4, IL15 [PMID 14734786].
Found in complexes with one another: DRD4, IL16 [PMID 14734786].
Found in complexes with one another: DRD4, IL17A [PMID 14734786].
Found in complexes with one another: DRD4, IL18 [PMID 14734786].
Found in complexes with one another: DRD4, IL1A [PMID 14734786].
Found in complexes with one another: DRD4, IL1B [PMID 14734786].
Found in complexes with one another: DRD4, IL3 [PMID 14734786].
Found in complexes with one another: DRD4, IL4 [PMID 14734786].
Found in complexes with one another: DRD4, IL5 [PMID 14734786].
Found in complexes with one another: DRD4, IL6 [PMID 14734786].
Found in complexes with one another: DRD4, IL7 [PMID 14734786].
Found in complexes with one another: DRD4, IL9 [PMID 14734786].
Found in complexes with one another: DRD4, INHA [PMID 14734786].
Found in complexes with one another: DRD4, INHBA [PMID 14734786].
Found in complexes with one another: DRD4, INHBB [PMID 14734786].
Found in complexes with one another: DRD4, INHBC [PMID 14734786].
Found in complexes with one another: DRD4, INHBE [PMID 14734786].
Found in complexes with one another: DRD4, INS [PMID 14734786].
Found in complexes with one another: DRD4, JAG1 [PMID 14734786].
Found in complexes with one another: DRD4, JAG2 [PMID 14734786].
Found in complexes with one another: DRD4, KITLG [PMID 14734786].
Found in complexes with one another: DRD4, KNG1 [PMID 14734786].
Found in complexes with one another: DRD4, LEP [PMID 14734786].
Found in complexes with one another: DRD4, LHB [PMID 14734786].
Found in complexes with one another: DRD4, LIF [PMID 14734786].
Found in complexes with one another: DRD4, LTA [PMID 14734786].
Found in complexes with one another: DRD4, MLN [PMID 14734786].
Found in complexes with one another: DRD4, MSTN [PMID 14734786].
Found in complexes with one another: DRD4, NDP [PMID 14734786].
Found in complexes with one another: DRD4, NGF [PMID 14734786].
Found in complexes with one another: DRD4, NODAL [PMID 14734786].
Found in complexes with one another: DRD4, NPPA [PMID 14734786].
Found in complexes with one another: DRD4, NPY [PMID 14734786].
Found in complexes with one another: DRD4, NRG1 [PMID 14734786].
Found in complexes with one another: DRD4, NRG2 [PMID 14734786].
Found in complexes with one another: DRD4, NRG3 [PMID 14734786].
Found in complexes with one another: DRD4, NRG4 [PMID 14734786].
Found in complexes with one another: DRD4, NTF3 [PMID 14734786].
Found in complexes with one another: DRD4, NTF4 [PMID 14734786].
Found in complexes with one another: DRD4, OXT [PMID 14734786].
Found in complexes with one another: DRD4, PDGFA [PMID 14734786].
Found in complexes with one another: DRD4, PDGFB [PMID 14734786].
Found in complexes with one another: DRD4, POMC [PMID 14734786].
Found in complexes with one another: DRD4, PPY [PMID 14734786].
Found in complexes with one another: DRD4, PRL [PMID 14734786].
Found in complexes with one another: DRD4, PRLH [PMID 14734786].
Found in complexes with one another: DRD4, PYY [PMID 14734786].
Found in complexes with one another: DRD4, SCT [PMID 14734786].
Found in complexes with one another: DRD4, SHH [PMID 14734786].
Found in complexes with one another: DRD4, SST [PMID 14734786].
Found in complexes with one another: DRD4, TAC1 [PMID 14734786].
Found in complexes with one another: DRD4, TAC3 [PMID 14734786].
Found in complexes with one another: DRD4, TGFA [PMID 14734786].
Found in complexes with one another: DRD4, TGFB1 [PMID 14734786].
Found in complexes with one another: DRD4, TGFB2 [PMID 14734786].
Found in complexes with one another: DRD4, TGFB3 [PMID 14734786].
Found in complexes with one another: DRD4, THPO [PMID 14734786].
Found in complexes with one another: DRD4, TNF [PMID 14734786].
Found in complexes with one another: DRD4, TNFSF10 [PMID 14734786].
Found in complexes with one another: DRD4, TRH [PMID 14734786].
Found in complexes with one another: DRD4, TSHB [PMID 14734786].
Found in complexes with one another: DRD4, TXLNA [PMID 14734786].
Found in complexes with one another: DRD4, VEGFA [PMID 14734786].
Found in complexes with one another: DRD4, VEGFB [PMID 14734786].
Found in complexes with one another: DRD4, VEGFC [PMID 14734786].
Found in complexes with one another: DRD4, VEGFD [PMID 14734786].
Found in complexes with one another: DRD4, VIP [PMID 14734786].
Found in complexes with one another: DRD4, WNT1 [PMID 14734786].
Found in complexes with one another: DRD4, WNT10A [PMID 14734786].
Found in complexes with one another: DRD4, WNT10B [PMID 14734786].
Found in complexes with one another: DRD4, WNT11 [PMID 14734786].
Found in complexes with one another: DRD4, WNT16 [PMID 14734786].
Found in complexes with one another: DRD4, WNT2 [PMID 14734786].
Found in complexes with one another: DRD4, WNT2B [PMID 14734786].
Found in complexes with one another: DRD4, WNT3 [PMID 14734786].
Found in complexes with one another: DRD4, WNT3A [PMID 14734786].
Found in complexes with one another: DRD4, WNT4 [PMID 14734786].
Found in complexes with one another: DRD4, WNT5A [PMID 14734786].
Found in complexes with one another: DRD4, WNT5B [PMID 14734786].
Found in complexes with one another: DRD4, WNT6 [PMID 14734786].
Found in complexes with one another: DRD4, WNT7A [PMID 14734786].
Found in complexes with one another: DRD4, WNT7B [PMID 14734786].
Found in complexes with one another: DRD4, WNT8A [PMID 14734786].
Found in complexes with one another: DRD4, WNT8B [PMID 14734786].
Found in complexes with one another: DRD4, WNT9A [PMID 14734786].
Found in complexes with one another: DRD4, WNT9B [PMID 14734786].
Found in complexes with one another: DRD5, GNAS, GNB3, GNGT2 [PMID 14734786].
Found in complexes with one another: DRD5, GNB5 [PMID 14734786].
Found in complexes with one another: AGT, DRD5 [PMID 14734786].
Found in complexes with one another: AREG, DRD5 [PMID 14734786].
Found in complexes with one another: AVP, DRD5 [PMID 14734786].
Found in complexes with one another: BDNF, DRD5 [PMID 14734786].
Found in complexes with one another: BMP10, DRD5 [PMID 14734786].
Found in complexes with one another: BMP15, DRD5 [PMID 14734786].
Found in complexes with one another: BMP2, DRD5 [PMID 14734786].
Found in complexes with one another: BMP3, DRD5 [PMID 14734786].
Found in complexes with one another: BMP4, DRD5 [PMID 14734786].
Found in complexes with one another: BMP5, DRD5 [PMID 14734786].
Found in complexes with one another: BMP6, DRD5 [PMID 14734786].
Found in complexes with one another: BMP7, DRD5 [PMID 14734786].
Found in complexes with one another: BMP8B, DRD5 [PMID 14734786].
Found in complexes with one another: BTC, DRD5 [PMID 14734786].
Found in complexes with one another: CALCA, DRD5 [PMID 14734786].
Found in complexes with one another: CALCB, DRD5 [PMID 14734786].
Found in complexes with one another: CCK, DRD5 [PMID 14734786].
Found in complexes with one another: CD40LG, DRD5 [PMID 14734786].
Found in complexes with one another: CD80, DRD5 [PMID 14734786].
Found in complexes with one another: CD86, DRD5 [PMID 14734786].
Found in complexes with one another: CGA, DRD5 [PMID 14734786].
Found in complexes with one another: CRH, DRD5 [PMID 14734786].
Found in complexes with one another: CSF2, DRD5 [PMID 14734786].
Found in complexes with one another: CSF3, DRD5 [PMID 14734786].
Found in complexes with one another: CXCL8, DRD5 [PMID 14734786].
Found in complexes with one another: DBI, DRD5 [PMID 14734786].
Found in complexes with one another: DHH, DRD5 [PMID 14734786].
Found in complexes with one another: DLL1, DRD5 [PMID 14734786].
Found in complexes with one another: DLL3, DRD5 [PMID 14734786].
Found in complexes with one another: DLL4, DRD5 [PMID 14734786].
Found in complexes with one another: DRD5, EDN1 [PMID 14734786].
Found in complexes with one another: DRD5, EDN2 [PMID 14734786].
Found in complexes with one another: DRD5, EDN3 [PMID 14734786].
Found in complexes with one another: DRD5, EGF [PMID 14734786].
Found in complexes with one another: DRD5, EPO [PMID 14734786].
Found in complexes with one another: DRD5, EREG [PMID 14734786].
Found in complexes with one another: DRD5, FASLG [PMID 14734786].
Found in complexes with one another: DRD5, FGF1 [PMID 14734786].
Found in complexes with one another: DRD5, FGF10 [PMID 14734786].
Found in complexes with one another: DRD5, FGF11 [PMID 14734786].
Found in complexes with one another: DRD5, FGF13 [PMID 14734786].
Found in complexes with one another: DRD5, FGF14 [PMID 14734786].
Found in complexes with one another: DRD5, FGF16 [PMID 14734786].
Found in complexes with one another: DRD5, FGF17 [PMID 14734786].
Found in complexes with one another: DRD5, FGF18 [PMID 14734786].
Found in complexes with one another: DRD5, FGF19 [PMID 14734786].
Found in complexes with one another: DRD5, FGF2 [PMID 14734786].
Found in complexes with one another: DRD5, FGF20 [PMID 14734786].
Found in complexes with one another: DRD5, FGF21 [PMID 14734786].
Found in complexes with one another: DRD5, FGF22 [PMID 14734786].
Found in complexes with one another: DRD5, FGF23 [PMID 14734786].
Found in complexes with one another: DRD5, FGF3 [PMID 14734786].
Found in complexes with one another: DRD5, FGF4 [PMID 14734786].
Found in complexes with one another: DRD5, FGF5 [PMID 14734786].
Found in complexes with one another: DRD5, FGF6 [PMID 14734786].
Found in complexes with one another: DRD5, FGF7 [PMID 14734786].
Found in complexes with one another: DRD5, FGF8 [PMID 14734786].
Found in complexes with one another: DRD5, FGF9 [PMID 14734786].
Found in complexes with one another: DRD5, FSHB [PMID 14734786].
Found in complexes with one another: DRD5, GAL [PMID 14734786].
Found in complexes with one another: DRD5, GAST [PMID 14734786].
Found in complexes with one another: DRD5, GCG [PMID 14734786].
Found in complexes with one another: DRD5, GDF10 [PMID 14734786].
Found in complexes with one another: DRD5, GDF11 [PMID 14734786].
Found in complexes with one another: DRD5, GDF2 [PMID 14734786].
Found in complexes with one another: DRD5, GDF3 [PMID 14734786].
Found in complexes with one another: DRD5, GDF5 [PMID 14734786].
Found in complexes with one another: DRD5, GDF6 [PMID 14734786].
Found in complexes with one another: DRD5, GDF7 [PMID 14734786].
Found in complexes with one another: DRD5, GDF9 [PMID 14734786].
Found in complexes with one another: DRD5, GDNF [PMID 14734786].
Found in complexes with one another: DRD5, GH1 [PMID 14734786].
Found in complexes with one another: DRD5, GHRH [PMID 14734786].
Found in complexes with one another: DRD5, GIP [PMID 14734786].
Found in complexes with one another: DRD5, GNRH1 [PMID 14734786].
Found in complexes with one another: DRD5, GRP [PMID 14734786].
Found in complexes with one another: DRD5, HBEGF [PMID 14734786].
Found in complexes with one another: DRD5, HGF [PMID 14734786].
Found in complexes with one another: DRD5, IFNA1 [PMID 14734786].
Found in complexes with one another: DRD5, IFNA10 [PMID 14734786].
Found in complexes with one another: DRD5, IFNA13 [PMID 14734786].
Found in complexes with one another: DRD5, IFNA14 [PMID 14734786].
Found in complexes with one another: DRD5, IFNA16 [PMID 14734786].
Found in complexes with one another: DRD5, IFNA17 [PMID 14734786].
Found in complexes with one another: DRD5, IFNA2 [PMID 14734786].
Found in complexes with one another: DRD5, IFNA21 [PMID 14734786].
Found in complexes with one another: DRD5, IFNA4 [PMID 14734786].
Found in complexes with one another: DRD5, IFNA5 [PMID 14734786].
Found in complexes with one another: DRD5, IFNA6 [PMID 14734786].
Found in complexes with one another: DRD5, IFNA7 [PMID 14734786].
Found in complexes with one another: DRD5, IFNA8 [PMID 14734786].
Found in complexes with one another: DRD5, IFNB1 [PMID 14734786].
Found in complexes with one another: DRD5, IFNG [PMID 14734786].
Found in complexes with one another: DRD5, IFNW1 [PMID 14734786].
Found in complexes with one another: DRD5, IGF1 [PMID 14734786].
Found in complexes with one another: DRD5, IGF2 [PMID 14734786].
Found in complexes with one another: DRD5, IHH [PMID 14734786].
Found in complexes with one another: DRD5, IL10 [PMID 14734786].
Found in complexes with one another: DRD5, IL11 [PMID 14734786].
Found in complexes with one another: DRD5, IL12A [PMID 14734786].
Found in complexes with one another: DRD5, IL12B [PMID 14734786].
Found in complexes with one another: DRD5, IL13 [PMID 14734786].
Found in complexes with one another: DRD5, IL15 [PMID 14734786].
Found in complexes with one another: DRD5, IL16 [PMID 14734786].
Found in complexes with one another: DRD5, IL17A [PMID 14734786].
Found in complexes with one another: DRD5, IL18 [PMID 14734786].
Found in complexes with one another: DRD5, IL1A [PMID 14734786].
Found in complexes with one another: DRD5, IL1B [PMID 14734786].
Found in complexes with one another: DRD5, IL3 [PMID 14734786].
Found in complexes with one another: DRD5, IL4 [PMID 14734786].
Found in complexes with one another: DRD5, IL5 [PMID 14734786].
Found in complexes with one another: DRD5, IL6 [PMID 14734786].
Found in complexes with one another: DRD5, IL7 [PMID 14734786].
Found in complexes with one another: DRD5, IL9 [PMID 14734786].
Found in complexes with one another: DRD5, INHA [PMID 14734786].
Found in complexes with one another: DRD5, INHBA [PMID 14734786].
Found in complexes with one another: DRD5, INHBB [PMID 14734786].
Found in complexes with one another: DRD5, INHBC [PMID 14734786].
Found in complexes with one another: DRD5, INHBE [PMID 14734786].
Found in complexes with one another: DRD5, INS [PMID 14734786].
Found in complexes with one another: DRD5, JAG1 [PMID 14734786].
Found in complexes with one another: DRD5, JAG2 [PMID 14734786].
Found in complexes with one another: DRD5, KITLG [PMID 14734786].
Found in complexes with one another: DRD5, KNG1 [PMID 14734786].
Found in complexes with one another: DRD5, LEP [PMID 14734786].
Found in complexes with one another: DRD5, LHB [PMID 14734786].
Found in complexes with one another: DRD5, LIF [PMID 14734786].
Found in complexes with one another: DRD5, LTA [PMID 14734786].
Found in complexes with one another: DRD5, MLN [PMID 14734786].
Found in complexes with one another: DRD5, MSTN [PMID 14734786].
Found in complexes with one another: DRD5, NDP [PMID 14734786].
Found in complexes with one another: DRD5, NGF [PMID 14734786].
Found in complexes with one another: DRD5, NODAL [PMID 14734786].
Found in complexes with one another: DRD5, NPPA [PMID 14734786].
Found in complexes with one another: DRD5, NPY [PMID 14734786].
Found in complexes with one another: DRD5, NRG1 [PMID 14734786].
Found in complexes with one another: DRD5, NRG2 [PMID 14734786].
Found in complexes with one another: DRD5, NRG3 [PMID 14734786].
Found in complexes with one another: DRD5, NRG4 [PMID 14734786].
Found in complexes with one another: DRD5, NTF3 [PMID 14734786].
Found in complexes with one another: DRD5, NTF4 [PMID 14734786].
Found in complexes with one another: DRD5, OXT [PMID 14734786].
Found in complexes with one another: DRD5, PDGFA [PMID 14734786].
Found in complexes with one another: DRD5, PDGFB [PMID 14734786].
Found in complexes with one another: DRD5, POMC [PMID 14734786].
Found in complexes with one another: DRD5, PPY [PMID 14734786].
Found in complexes with one another: DRD5, PRL [PMID 14734786].